Pathway figure: The Shh, TGFB/BMP, and Wnt morphogenic signaling pathways
Paper: Neurovascular patterning cues and implications for central and peripheral neurological disease. Nicholas T. Gamboa, et al. Surg Neurol Int. 2017;8:208. PMC5609400, Figure 3
Candidate Homo sapiens genes, from OCR of the figure and alias matching: SHH, SMO, PTCH1, SUFU, LRP6, LRP5, GSK3B, APC, DAAM1, CTNNB1, RHO

Caption: Schematic illustration of the Shh, TGF-β/BMP, and Wnt morphogenic signaling pathways. (a) Shh signaling pathway. Hhs like Shh are known to activate signaling through binding their receptor Patched (Ptch1; a 12-pass transmembrane protein). This leads to relief of inhibition of Smoothened (Smo; a 7-pass transmembrane protein), which then leads to a downstream intracellular signaling cascade. Smo then associates with the Gli/Ci-containing complex, which includes Costal 2 (Cos2), and the protein kinase Fused (Fu) and Su (fu) (suppressor of fused). Together, this complex acts constitutively to suppress the pathway by activating proteolysis of Gli/Ci, thus acting as a transcriptional repressor. Activation of Hh signaling reverses this regulatory inhibition of Gli/Ci, allowing transcription of Hh target genes. (b) TGF-β/BMP signaling pathway. Members of the DPP/BMP/TGF-β family of morphogens regulate cell fate and proliferation through binding to the extracellular domain of type I and type II TGF-β receptors, causing dimerization and autophosphorylation of the type I receptor's intracellular kinase domain. Targets of the type I receptor are the receptor-regulated Smads (R-Smads), which are subsequently phosphorylated inducing their association with co-Smads before translocating to the nucleus where they combine with other DNA-binding proteins (Fast1) to initiate transcription of TGF-β/BMP target genes. (c) Canonical Wnt signaling pathway. The canonical Wnt signaling pathway (β-catenin dependent) pathway controls gene expression through stabilization of intracellular β-catenin. Binding of Wnt to its receptor Frizzled (Fz; a 7-pass transmembrane protein), with coreceptor LRP-5/6, leads to Dishevelled (Dsh) activation and suppression of GSK3β activity, thus preventing phosphorylation, ubiquitination, and proteasomal degradation of β-catenin. This requires formation of a complex scaffolded by axin and adenomatous polyposis coli (APC) proteins. Increased concentrations of β-catenin transform lymphoid enhancer factor (LEF)/T-cell factor (TCF) from transcriptional repressor to activator thereby leading to transcription of Wnt target genes. (d) Non-canonical signaling pathways. The two non-canonical Wnt signaling pathways include the Wnt/Ca2+pathway and the Wnt/planar cell polarity (PCP) pathway. The Wnt/Ca2+pathway also involves binding of Wnt to Fz and subsequent Dsh activation, but instead signals via heterotrimeric G-proteins (α, β, γ subunits) leading to activation of phospholipase C (PLC) and increased intracellular Ca2+ concentrations, while simultaneously activating protein kinase C (PKC). Increased Ca2+ leads to activation of calcineurin and CaMKII. CaMKII induces activation of the transcription factor NFAT, which leads to transcription of Wnt/Ca2+ target genes involved in cell adhesion and migration. The Wnt/PCP pathway also involves Wnt binding Fz leading to recruitment and activation of Dsh, which then forms a complex with Dishevelled-associated activator of morphogenesis 1 (Daam1). Daam1 subsequently activates the G-protein Rho, which leads to activation of Rho-associated kinase (ROCK), a major regulator of the cellular cytoskeleton. Dsh also forms a complex with Rac, which activates JNK and leads to actin polymerization
